Data on one enzyme class from the literature (BRENDA) (part 1 of 11)
Reaction: L-Dopa = dopamine + CO2

Enzyme: EC 4.1.1.28: aromatic-L-amino-acid decarboxylase.
Class: Lyases > Carbon-carbon lyases > Carboxy-lyases
Synonyms: TDC, Tyrosine/Dopa decarboxylase, 3,4-Dihydroxyphenylalanine decarboxylase, 5-Hydroxy-L-tryptophan decarboxylase, 5-Hydroxytryptophan decarboxylase, Aromatic L-amino acid decarboxylase, Aromatic amino acid decarboxylase, Decarboxylase, aromatic amino acid, Dihydroxyphenylalanine-5-hydroxytryptophan decarboxylase, DOPA decarboxylase, DOPA-5-hydroxytryptophan decarboxylase, Hydroxytryptophan decarboxylase, L-Aromatic amino acid decarboxylase, L-Tryptophan decarboxylase, L-3,4-Dihydroxyphenylalanine decarboxylase, L-DOPA decarboxylase, L-5-Hydroxytryptophan decarboxylase, Tryptophan decarboxylase, TYDC, DOPA DC, DDC, AADC, EC 4.1.1.26, EC 4.1.1.27, L-amino acid decarboxylase, 5HTP decarboxylase, DOPA/5HTP decarboxylase, Di-ADC, Trp decarboxylase, Tenebrio Dopa decarboxylase, TDC2, tryptophan decarboxylase-1, tryptophan decarboxylase-2, CrTDC, HsDDC, aromatic-L-amino-acid decarboxylase, 3,4-dihydroxyphenylalanine carboxylase, AAAD, aromatic acid acid decarboxylase, aromatic amino acid decarboxylase 1A, AADC1A, aromatic amino acid decarboxylase 1B, AADC1B, 5-hydroxytryptophan hydroxylase, AACD, AADC393, AADC438, AADC486, L-amino-acid decarboxylase, AAAC, neural-type DDC, non-neural DDC, Alt-DDC, Tydc9, PP_2552, L-aromatic aminoacid decarboxylase, aromatic L-aminoacid decarboxylase, dopamine decarboxylase, dopa decarboxilase
BRENDA pathways: (S)-reticuline biosynthesis; catecholamine biosynthesis; serotonin metabolism; tryptophan metabolism; tyrosine metabolism
KEGG pathways: Betalain biosynthesis; Biosynthesis of secondary metabolites; Indole alkaloid biosynthesis; Isoquinoline alkaloid biosynthesis; Methane metabolism; Phenylalanine metabolism; Tryptophan metabolism; Tyrosine metabolism
MetaCyc pathways: (S)-reticuline biosynthesis I; (S)-reticuline biosynthesis II; Amaryllidacea alkaloids biosynthesis; L-dopa degradation II (bacterial); L-phenylalanine degradation IV (mammalian, via side chain); L-tryptophan degradation VI (via tryptamine); L-tryptophan degradation X (mammalian, via tryptamine); beta-carboline biosynthesis; betaxanthin biosynthesis; betaxanthin biosynthesis (via dopamine); catecholamine biosynthesis; hydroxycinnamic acid serotonin amides biosynthesis; hydroxycinnamic acid tyramine amides biosynthesis; indole-3-acetate biosynthesis II; methanofuran biosynthesis; octopamine biosynthesis; phenylethanol biosynthesis; psilocybin biosynthesis; salidroside biosynthesis; secologanin and strictosidine biosynthesis; serotonin and melatonin biosynthesis
Protein:
- Oryctolagus cuniculus, Rattus norvegicus, Cytisus scoparius, Micrococcus percitreus, Phalaris aquatica, Sus scrofa, Mus musculus, Micrococcus percitreus AJ1065, Cavia porcellus, Calliphora vicina, Drosophila melanogaster, Felis catus, Bos taurus, Mammalia, Homo sapiens, Xenopus laevis, Hordeum vulgare, Petroselinum crispum, Sanguinaria canadensis, Syringa vulgaris, Thalictrum rugosum, Ceratitis capitata, Tenebrio molitor, Cinchona calisaya, Cinchona officinalis, Solanum lycopersicum, Caenorhabditis elegans, Macaca mulatta, Callithrix jacchus, Manduca sexta, Didelphis aurita, Gallus gallus, Oryza sativa, Bombyx mori, Micrococcus percitreus AJ 1065, Ascaris suum [Christenson 1972, Tocher 1972, Nakazawa 1974a, Baxter 1972, Bender 1977, Minelli 1979, Nakazawa 1983, Lindström 1986, Nakazawa 1987a, Groen 1988, Lovenberg 1971, Fragoulis 1975, Clark 1978, Srinivasan 1978, Voltattorni 1979, Bouchard 1979, Nakazawa 1981a, Ando-Yamamoto 1987, Voltattorni 1987, Nishigaki 1988, Dominici 1987, Jung 1986, Zhu 1995, Facchini 1995, Dluzen 1992]
- further papers [Nasrin 1992, Sumi 1990, Siow 1990, Mappouras 1990, Bossinakou 1996, Dominici 1993, Jebai 1997, Park 1992, Borresen 1989, Tancini 1988, Kim 2000, Poulikakos 2001, Facchini 2000, Hare 2004, DeJesus 2005, Sun 2004, Matsuda 2004, Doroudchi 2005, Vassilacopoulou 2004, Brust 2004, Bratland 2007, Kitahama 2007, Weihe 2006, Seta 2007, Wafa 2007]
- further papers [Candeloro 2007, Uccella 2006, Tehranian 2006, Margiotti 2007, Verbeek 2007, Kokkinou 2008, Avgeris 2008, Hadjiconstantinou 2008, Ito 2008, Lee 2008, Jin 2008, Traeger 2008, Hofto 2008, Manegold 2009, Davis 2008, Vassiliou 2008, Eberling 2008, Bertoldi 2009, Ide 2010, Blechingberg 2010, Gil 2010, Tayarani-Binazir 2010, Hiruma 2009, da Silva 2009, Kitahama 2009]
- further papers [Allen 2010, Kokkinou 2009, Allen 2009, Giegling 2009, Kontos 2010, Lin 2011, Chalatsa 2011a, Chalatsa 2011b, Ishihara 2011, Ren 2014, Montioli 2013, Wang 2013, Daidone 2012, Nakazawa 1981b, Nakazawa 1985, Nakazawa 1987b, Nakazawa 1974b, Barboni 1981, Chaudhuri 1988, Portaro 2018]
- 2 enzyme forms TYDC1 and TYDC2; Papaver somniferum [Facchini 1995]
- H10BA2; Penicillium raistrickii, Penicillium raistrickii H10BA2 [Niedens 1999]
- Macaca mulatta with parkinsonian syndrome, infused with different doses of adeno-associated virus type 2 including human AADC gene; Homo sapiens [Cunningham 2008]
- cultivar Nirmal; Catharanthus roseus [Sangwan 1998]
- cultivar Vidal blanc; Vitis vinifera x Vitis riparia [Pan 2012]
- filarial nematode, causative agent of heartworm disease in dogs and cats; Dirofilaria immitis [Tang 2001]
- fruit fly; Drosophila melanogaster [Facchini 2000]
- heterozygous for mutation G102S, mutation decreases the binding affinity for the substrate, clinical phenotype caused by aromatic L-amino acid decarboxylase deficiency; Homo sapiens [Chang 2004]
- hog; Sus scrofa [Christenson 1972]
- human; Homo sapiens [Siaterli 2003]
- immature and adult Swiss CD1 mice; Mus musculus [Lopez-Contreras 2008]
- male C57B1/129SV; Mus musculus, Mus musculus C57BL / 129SV [Kubovcakova 2004]
- male Swiss-Webster; Mus musculus [Neff 2006]
- male Wistar rats; Rattus norvegicus [Buck 2008]
- male sprague-dawley rats; Rattus norvegicus [Matsushita 2009]
- mediterranean fruit fly; Ceratitis capitata [Poulikakos 2002]
- migratory locust, subspecies migratorioides R.F.; Locusta migratoria [Nagy 2002]
- normotensive male Wistar-Han rats; Rattus norvegicus [Moreira-Rodrigues 2009]
- pig; Sus scrofa [Borri Voltattorni 2002, Bertoldi 2000, Bertoldi 2003, Facchini 2000]
- rat; Rattus norvegicus [Husebye 2000]
- rat, male Sprague-Dawley; Rattus norvegicus [Mura 2000]
- rat, male Wistar albino; Rattus norvegicus [Ishida 2002]
- strain ATCC 46878; no activity in Penicillium raistrickii [Niedens 1999]
- tobacco; Nicotiana tabacum [Di Fiore 2002]
- A7U8C8 (red flour beetle); Tribolium castaneum [Arakane 2009]
- AADC1B (Q1KSC5), AADC1A (Q1KSC6) (AADC1B (Q1KSC5): AADC1B; cultivar M82; AADC1A (Q1KSC6): cultivar M82); Solanum lycopersicum [Tieman 2006]
- Ddc (C0SQJ0); Oryzias latipes [Fujimori 2009]
- DDC (F8QPW5); Azumapecten farreri [Zhou 2011, Zhou 2012]
- Ddc (O45216) (medfly); Ceratitis capitata [Sideri 2008]
- Ddc (O88533); Mus musculus [Duchemin 2010]
- Ddc (O88533) (parental allele identity is inferred via a G3A single-nucleotide polymorphism between the Mus musculus C57BL6 (B6) and Mus musculus castaneus CAST/Ei (CAST) strains in exon 6 at nucleotide 645); Mus musculus [Menheniott 2008]
- Ddc (O96937); Ceratitis capitata [Hodgetts 2006]
- Ddc (P05031); Drosophila melanogaster [Hodgetts 2006]
- Ddc (P14173); Rattus norvegicus [Bertoldi 2014, Ren 2017]
- DDC (P20711); Homo sapiens [Hoefig 2012, Giardina 2011, Bertoldi 2014, Sanchez-Jimenez 2016]
- DDC (P20711) (human); Homo sapiens [Facchini 2000]
- Ddc (P48861); Manduca sexta [Hodgetts 2006]

References:
[Christenson 1972] Christenson, J.G.; Dairman, W.; Udenfrien, S. On the identity of DOPA decarboxylase and 5-hydroxytryptophan decarboxylase (1972), Proc. Natl. Acad. Sci. USA, 69, 343-347.
[Tocher 1972] Tocher, R.D.; Tocher, C.S. DOPA decarboxylase in Cytisus scoparius (1972), Phytochemistry, 11, 1661-1667.
[Nakazawa 1974a] Nakazawa, H.; Kumagai, H.; Yamada, H. Constitutive aromatic L-amino acid decarboxylase from Micrococcus percitreus (1974), Biochem. Biophys. Res. Commun., 61, 75-82.
[Baxter 1972] Baxter, C.; Slaytor, M. Partial purification and some properties of tryptophan decarboxylase from Phalaris tuberosa (1972), Phytochemistry, 11, 2763-2766.
[Bender 1977] Bender, D.A.; Coulson, W.F. Aromatic amino acid decarboxylase: pH-dependence of substrates and inhibitors (1977), Biochem. Soc. Trans., 5, 1353-1356.
[Minelli 1979] Minelli, A.; Charteris, A.T.; Voltattorni, C.B.; John, R.A. Reactions of DOPA (3,4-dihydroxyphenylalanine) decarboxylase with DOPA (1979), Biochem. J., 183, 361-368.
[Nakazawa 1983] Nakazawa, H.; Kumaga, H.; Yamada, H. Cofactor requirements of constitutive aromatic L-amino acid decarboxylase from Micrococcus percitreus (1983), Agric. Biol. Chem., 47, 1605-1609.
[Lindström 1986] Lindström, P. Aromatic-L-amino-acid decarboxylase activity in mouse pancreatic islets (1986), Biochim. Biophys. Acta, 884, 276-281.
[Nakazawa 1987a] Nakazawa, H.; Kumagai, H.; Yamada, H. Inhibition of aromatic L-amino acid decarboxylase from Micrococcus percitreus by substrate analogs (1987), Agric. Biol. Chem., 51, 2531-2537.
[Groen 1988] Groen, B.W.; van der Meer, R.A.; Duine, J.A. Evidence for PQQ as cofactor in 3,4-dihydroxyphenylalanine (dopa) decarboxylase of pig kidney (1988), FEBS Lett., 237, 98-102.
[Lovenberg 1971] Lovenberg, W. Aromatic L-amino acid decarboxylase (guinea pig kidney) (1971), Methods Enzymol., 17B, 652-656.
[Fragoulis 1975] Fragoulis, E.G.; Sekeris, C.E. Purification and characteristics of DOPA-decarboxylase from the integument of Calliphora vicina larvae (1975), Arch. Biochem. Biophys., 168, 15-25.
[Clark 1978] Clark, W.C.; Pass, P.S.; Venkataraman, B.; Hodgetts, R.B. Dopa decarboxylase from Drosophila melanogaster. Purification, characterization and an analysis of mutants (1978), Mol. Gen. Genet., 162, 287-297.
[Srinivasan 1978] Srinivasan, K.; Awapara, J. Substrate specificity and other properties of dopa decarboxylase from guinea pig kidneys (1978), Biochim. Biophys. Acta, 526, 597-604.
[Voltattorni 1979] Voltattorni, C.B.; Minelli, A.; Vecchini, P.; Fiori, A.; Turano, C. Purification and characterization of 3,4-dihydroxyphenylalanine decarboxylase from pig kidney (1979), Eur. J. Biochem., 93, 181-188.
[Bouchard 1979] Bouchard, S.; Roberge, A.G. Biochemical properties and kinetic parameters of dihydroxyphenylalanine-5-hydroxytryptophan decarboxylase in brain, liver, and adrenals of cat (1979), Can. J. Biochem., 57, 1014-1018.
[Nakazawa 1981a] Nakazawa, H.; Kumagai, H.; Yamada, H. Aromatic L-amino acid decarboxylase from Micrococcus percitreus. Purification, crystallization and properties (1981), Agric. Biol. Chem., 45, 2543-2552.
[Ando-Yamamoto 1987] Ando-Yamamoto, M.; Hayashi, H.; Sugiyama, H.; Fukui, H.; Watanabe, T.; Wada, H. Purification of L-DOPA decarboxylase from rat liver and production of polyclonal and monoclonal antibodies against it (1987), J. Biochem., 101, 405-414.
[Voltattorni 1987] Voltattorni, C.B.; Giartosio, A.; Turano, C. Aromatic-L-amino acid decarboxylase from pig kidney (1987), Methods Enzymol., 142, 179-187.
[Nishigaki 1988] Nishigaki, I.; Ichinose, H.; Tamai, K.; Nagatsu, T. Purification of aromatic L-amino acid decarboxylase from bovine brain with a monoclonal antibody (1988), Biochem. J., 252, 331-335.
[Dominici 1987] Dominici, P.; Tancini, B.; Barra, D.; Voltattorni, C.B. Purification and characterization of rat-liver 3,4-dihydroxyphenylalanine decarboxylase (1987), Eur. J. Biochem., 169, 209-213.
[Jung 1986] Jung, M.J. Substrates and Inhibitors of aromatic amino acid decarboxylase (1986), Bioorg. Chem., 14, 429-443.
[Zhu 1995] Zhu, M.Y.; Juorio, A.V. Aromatic L-amino acid decarboxylase: biological characterization and functional role (1995), Gen. Pharmacol., 26, 681-696.
[Facchini 1995] Facchini, P.J.; de Luca, V. Expression in Escherichia coli and partial characterization of two tyrosine/dopa decarboxylases from opium poppy (1995), Phytochemistry, 38, 1119-1126.
[Dluzen 1992] Dluzen, D.; Reddy, A.; McDermott, J. The aromatic amino acid decarboxylase inhibitor, NSD-1015, increases release of dopamine: response characteristics (1992), Neuropharmacology, 31, 1223-1229.
[Nasrin 1992] Nasrin, S.; Ichinose, H.; Nagatsu, T. Comparison and characteristics of bovine aromatic L-amino acid decarboxylase with human enzyme (1992), Biochim. Biophys. Acta, 1118, 318-322.
[Sumi 1990] Sumi, C.; Ichinose, H.; Nagatsu, T. Characterization of recombinant human aromatic L-amino acid decarboxylase expressed in COS cells (1990), J. Neurochem., 55, 1075-1078.
[Siow 1990] Siow, Y.L.; Dakshinamurti, K. Purification of dopa decarboxylase from bovine striatum (1990), Mol. Cell. Biochem., 94, 121-131.
[Mappouras 1990] Mappouras, D.G.; Stiakakis, J.; Fragoulis, E.G. Purification and characterization of L-DOPA decarboxylase from human kidney (1990), Mol. Cell. Biochem., 94, 147-156.
[Bossinakou 1996] Bossinakou, K.S.; Fragoulis, E.G. Purification and characterization of L-dopa decarboxylase from pharate pupae of Ceratitis capitata. A comparison with the enzyme purified from the white prepupae (1996), Comp. Biochem. Physiol. B, 113, 213-220.
[Dominici 1993] Dominici, P.; Moore, P.S.; Voltattorni, C.B. Modified purification of L-aromatic amino acid decarboxylase from pig kidney (1993), Protein Expr. Purif., 4, 345-347.
[Jebai 1997] Jebai, F.; Hanoun, N.; Hamon, M.; Thibault, J.; Peltre, G.; Gros, F.; Krieger, M. Expression, purification, and characterization of rat aromatic L-amino acid decarboxylase in Escherichia coli (1997), Protein Expr. Purif., 11, 185-194.
[Park 1992] Park, D.H.; Kim, K.T.; Choi, M.U.; Samanta, H.; Joh, T.H. Characterization of bovine aromatic L-amino acid decarboxylase expressed in a mouse cell line: comparison with native enzyme (1992), Mol. Brain Res., 16, 232-238.
[Borresen 1989] Borresen, T.; Klausen, N.K.; Larsen, L.; Sorensen, H. Purification and characterization of tyrosine decarboxylase and aromatic-L-amino-acid decarboxylase (1989), Biochim. Biophys. Acta, 993, 108-115.
[Tancini 1988] Tancini, B.; Dominici, P.; Simmaco, M.; Schinina, M.E.; Barra, D.; Voltattorini, C.B. Limited tryptic proteolysis of pig kidney 3,4-dihydroxyphenylalanine decarboxylase (1988), Arch. Biochem. Biophys., 260, 569-576.
[Borri Voltattorni 2002] Borri Voltattorni, C.; Bertoldi, M.; Bianconi, S.; Deng, W.p.; Wong, K.; Kim, I.; Herbert, B.; Kirk, K.L. Behavior of fluorinated analogs of L-(3,4-dihydroxyphenyl)alanine and L-threo-(3,4-dihydroxyphenyl)serine as substrates for Dopa decarboxylase (2002), Biochem. Biophys. Res. Commun., 295, 107-111.
[Bertoldi 2000] Bertoldi, M.; Borri Voltattorni, C. Reaction of dopa decarboxylase with L-aromatic amino acids under aerobic and anaerobic conditions (2000), Biochem. J., 352, 533-538.
[Bertoldi 2003] Bertoldi, M.; Borri Voltattorni, C. Reaction and substrate specificity of recombinant pig kidney DOPA decarboxylase under aerobic and anaerobic conditions (2003), Biochim. Biophys. Acta, 1647, 42-47.
[Poulikakos 2002] Poulikakos, P.; Vassilacopoulou, D.; Fragoulis, E.G. A membrane-associated form of L-DOPA decarboxylase in the white prepuparium and adult eclosion developmental stages of the mediterranean fruit fly, Ceratitis capitata (2002), Biogenic Amines, 17, 15-24.
[Tang 2001] Tang, L.; Frank, G. Identification and characterization of an aromatic amino acid decarboxylase from the filarial nematode, Dirofilaria immitis (2001), Biol. Chem., 382, 115-122.
[Husebye 2000] Husebye, E.S.; Boe, A.S.; Rorsman, F.; Kaempe, O.; Aakvaag, A.; Rygh, T.; Flatmark, T.; Haavik, J. Inhibition of aromatic L-amino acid decarboxylase activity by human autoantibodies (2000), Clin. Exp. Immunol., 120, 420-423.
[Kim 2000] Kim, M.H.; Joo, C.H.; Cho, M.Y.; Kwon, T.H.; Lee, K.M.; Natori, S.; Lee, T.H.; Lee, B.L. Bacterial-injection-induced syntheses of N-beta-alanyldopamine and DOPA decarboxylase in the hemolymph of coleopteran insect, Tenebrio molitor larvae (2000), Eur. J. Biochem., 267, 2599-2608.
[Ishida 2002] Ishida, Y.; Yokoyama, C.; Inatomi, T.; Yagita, K.; Dong, X.; Yan, L.; Yamaguchi, S.; Nagatsu, I.; Komori, T.; Kitahama, K.; Okamura, H. Circadian rhythm of aromatic L-amino acid decarboxylase in the rat suprachiasmatic nucleus: gene expression and decarboxylating activity in clock oscillating cells (2002), Genes Cells, 7, 447-459.
[Niedens 1999] Niedens, B.R.; Parker, S.R.; Stierle, D.B.; Stierle, A.A. First fungal aromatic L-amino acid decarboxylase from a paclitaxel-producing Penicillium raistrickii (1999), Mycologia, 91, 619-626.
[Nagy 2002] Nagy, L.; Hiripi, L. Role of tyrosine, DOPA and decarboxylase enzymes in the synthesis of monoamines in the brain of the locust (2002), Neurochem. Int., 41, 9-16.
[Poulikakos 2001] Poulikakos, P.; Vassilacopoulou, D.; Fragoulis, E.G. L-DOPA decarboxylase association with membranes in mouse brain (2001), Neurochem. Res., 26, 479-485.
[Siaterli 2003] Siaterli, M.Z.; Vassilacopoulou, D.; Fragoulis, E.G. Cloning and expression of human placental L-Dopa decarboxylase (2003), Neurochem. Res., 28, 797-803.
[Mura 2000] Mura, A.; Linder, J.C.; Young, S.J.; Groves, P.M. Striatal cells containing aromatic L-amino acid decarboxylase: an immunohistochemical comparison with other classes of striatal neurons (2000), Neuroscience, 98, 501-511.
[Facchini 2000] Facchini, P.J.; Huber-Allanach, K.L.; Tari, L.W. Plant aromatic L-amino acid decarboxylases: evolution, biochemistry, regulation, and metabolic engineering applications (2000), Phytochemistry, 54, 121-138.
[Di Fiore 2002] Di Fiore, S.; Li, Q.; Leech, M.J.; Schuster, F.; Emans, N.; Fischer, R.; Schillberg, S. Targeting tryptophan decarboxylase to selected subcellular compartments of tobacco plants affects enzyme stability and in vivo function and leads to a lesion-mimic phenotype (2002), Plant Physiol., 129, 1160-1169.
[Chang 2004] Chang, Y.T.; Sharma, R.; Marsh, J.L.; McPherson, J.D.; Bedell, J.A.; Knust, A.; Brautigam, C.; Hoffmann, G.F.; Hyland, K. Levodopa-responsive aromatic L-amino acid decarboxylase deficiency (2004), Ann. Neurol., 55, 435-438.
[Hare 2004] Hare, E.E.; Loer, C.M. Function and evolution of the serotonin-synthetic bas-1 gene and other aromatic amino acid decarboxylase genes in Caenorhabditis (2004), BMC Evol. Biol., 4, 24.
[DeJesus 2005] DeJesus, O.T.; Flores, L.G.; Murali, D.; Converse, A.K.; Bartlett, R.M.; Barnhart, T.E.; Oakes, T.R.; Nickles, R.J. Aromatic L-amino acid decarboxylase turnover in vivo in rhesus macaque striatum: a microPET study (2005), Brain Res., 1054, 55-60.
[Sun 2004] Sun, M.; Kong, L.; Wang, X.; Holmes, C.; Gao, Q.; Zhang, G.R.; Pfeilschifter, J.; Goldstein, D.S.; Geller, A.I. Coexpression of tyrosine hydroxylase, GTP cyclohydrolase I, aromatic amino acid decarboxylase, and vesicular monoamine transporter 2 from a helper virus-free herpes simplex virus type 1 vector supports high-level, long-term biochemical and behavioral correction of a rat model of Parkinson's disease (2004), Hum. Gene Ther., 15, 1177-1196.
[Matsuda 2004] Matsuda, N.; Hayashi, H.; Miyatake, S.; Kuroiwa, T.; Kagamiyama, H. Instability of the apo form of aromatic L-amino acid decarboxylase in vivo and in vitro: implications for the involvement of the flexible loop that covers the active site (2004), J. Biochem., 135, 33-42.
[Doroudchi 2005] Doroudchi, M.M.; Liauw, J.; Heaton, K.; Zhen, Z.; Forsayeth, J.R. Adeno-associated virus-mediated gene transfer of human aromatic L-amino acid decarboxylase protects mixed striatal primary cultures from L-DOPA toxicity (2005), J. Neurochem., 93, 634-640.
[Neff 2006] Neff, N.H.; Wemlinger, T.A.; Duchemin, A.M.; Hadjiconstantinou, M. Clozapine modulates aromatic L-amino acid decarboxylase activity in mouse striatum (2006), J. Pharmacol. Exp. Ther., 317, 480-487.
[Vassilacopoulou 2004] Vassilacopoulou, D.; Sideris, D.C.; Vassiliou, A.G.; Fragoulis, E.G. Identification and characterization of a novel form of the human L-dopa decarboxylase mRNA (2004), Neurochem. Res., 29, 1817-1823.
[Brust 2004] Brust, P.; Walter, B.; Hinz, R.; Fuchtner, F.; Muller, M.; Steinbach, J.; Bauer, R. Developmental changes in the activities of aromatic amino acid decarboxylase and catechol-O-methyl transferase in the porcine brain: a positron emission tomography study (2004), Neurosci. Lett., 364, 159-163.
[Kubovcakova 2004] Kubovcakova, L.; Krizanova, O.; Kvetnansky, R. Identification of the aromatic L-amino acid decarboxylase gene expression in various mice tissues and its modulation by immobilization stress in stellate ganglia (2004), Neuroscience, 126, 375-380.
[Hodgetts 2006] Hodgetts, R.B.; OKeefe, S.L. Dopa decarboxylase: a model gene-enzyme system for studying development, behavior, and systematics (2006), Annu. Rev. Entomol., 51, 259-284.
[Bratland 2007] Bratland, E.; Wolff, A.S.; Haavik, J.; Kaempe, O.; Skoeldberg, F.; Perheentupa, J.; Bredholt, G.; Knappskog, P.M.; Husebye, E.S. Epitope mapping of human aromatic L-amino acid decarboxylase (2007), Biochem. Biophys. Res. Commun., 353, 692-698.
[Kitahama 2007] Kitahama, K.; Geffard, M.; Araneda, S.; Arai, R.; Ogawa, K.; Nagatsu, I.; Pequignot, J.M. Localization of L-DOPA uptake and decarboxylating neuronal structures in the cat brain using dopamine immunohistochemistry (2007), Brain Res., 1167, 56-70.
[Weihe 2006] Weihe, E.; Depboylu, C.; Schuetz, B.; Schaefer, M.K.; Eiden, L.E. Three types of tyrosine hydroxylase-positive CNS neurons distinguished by Dopa decarboxylase and VMAT2 co-expression (2006), Cell. Mol. Neurobiol., 26, 659-678.
[Seta 2007] Seta, Y.; Kataoka, S.; Toyono, T.; Toyoshima, K. Immunohistochemical localization of aromatic L-amino acid decarboxylase in mouse taste buds and developing taste papillae (2007), Histochem. Cell Biol., 127, 415-422.
[Wafa 2007] Wafa, L.A.; Palmer, J.; Fazli, L.; Hurtado-Coll, A.; Bell, R.H.; Nelson, C.C.; Gleave, M.E.; Cox, M.E.; Rennie, P.S. Comprehensive expression analysis of L-dopa decarboxylase and established neuroendocrine markers in neoadjuvant hormone-treated versus varying Gleason grade prostate tumors (2007), Hum. Pathol., 38, 161-170.
[Candeloro 2007] Candeloro, P.; Voltattorni, C.B.; Perniola, R.; Bertoldi, M.; Betterle, C.; Mannelli, M.; Giordano, R.; De Bellis, A.; Tiberti, C.; Laureti, S.; Santeusanio, F.; Falorni, A. Mapping of human autoantibody epitopes on aromatic L-amino acid decarboxylase (2007), J. Clin. Endocrinol. Metab., 92, 1096-1105.
[Uccella 2006] Uccella, S.; Cerutti, R.; Vigetti, D.; Furlan, D.; Oldrini, R.; Carnevali, I.; Pelosi, G.; La Rosa, S.; Passi, A.; Capella, C. Histidine decarboxylase, DOPA decarboxylase, and vesicular monoamine transporter 2 expression in neuroendocrine tumors: immunohistochemical study and gene expression analysis (2006), J. Histochem. Cytochem., 54, 863-875.
[Tehranian 2006] Tehranian, R.; Montoya, S.E.; Van Laar, A.D.; Hastings, T.G.; Perez, R.G. Alpha-synuclein inhibits aromatic amino acid decarboxylase activity in dopaminergic cells (2006), J. Neurochem., 99, 1188-1196.
[Margiotti 2007] Margiotti, K.; Wafa, L.A.; Cheng, H.; Novelli, G.; Nelson, C.C.; Rennie, P.S. Androgen-regulated genes differentially modulated by the androgen receptor coactivator L-dopa decarboxylase in human prostate cancer cells (2007), Mol. Cancer, 6, 38.
[Verbeek 2007] Verbeek, M.M.; Geurtz, P.B.; Willemsen, M.A.; Wevers, R.A. Aromatic L-amino acid decarboxylase enzyme activity in deficient patients and heterozygotes (2007), Mol. Genet. Metab., 90, 363-369.
[Tieman 2006] Tieman, D.; Taylor, M.; Schauer, N.; Fernie, A.R.; Hanson, A.D.; Klee, H.J. Tomato aromatic amino acid decarboxylases participate in synthesis of the flavor volatiles 2-phenylethanol and 2-phenylacetaldehyde (2006), Proc. Natl. Acad. Sci. USA, 103, 8287-8292.
[Kokkinou 2008] Kokkinou, I.; Nikolouzou, E.; Hatzimanolis, A.; Fragoulis, E.G.; Vassilacopoulou, D. Expression of enzymatically active L-DOPA decarboxylase in human peripheral leukocytes (2008), Blood Cells Mol. Dis., 42, 92-98.
[Avgeris 2008] Avgeris, M.; Koutalellis, G.; Fragoulis, E.G.; Scorilas, A. Expression analysis and clinical utility of L-Dopa decarboxylase (DDC) inprostate cancer (2008), Clin. Biochem., 41, 1140-1149.
[Hadjiconstantinou 2008] Hadjiconstantinou, M.; Neff, N.H. Enhancing aromatic L-amino acid decarboxylase activity: implications for L-DOPA treatment in Parkinsons disease (2008), CNS Neurosci. Ther., 14, 340-351.
[Ito 2008] Ito, S.; Nakayama, T.; Ide, S.; Ito, Y.; Oguni, H.; Goto, Y.; Osawa, M. Aromatic L-amino acid decarboxylase deficiency associated with epilepsy mimicking non-epileptic involuntary movements (2008), Dev. Med. Child Neurol., 50, 876-878.
[Lee 2008] Lee, H.F.; Tsai, C.R.; Chi, C.S.; Chang, T.M.; Lee, H.J. Aromatic l-amino acid decarboxylase deficiency in Taiwan (2008), Eur. J. Paediatr. Neurol., 13, 135-140.
[Jin 2008] Jin, C.M.; Yang, Y.J.; Huang, H.S.; Lim, S.C.; Kai, M.; Lee, M.K. Induction of dopamine biosynthesis by l-DOPA in PC12 cells: implications of L-DOPA influx and cyclic AMP (2008), Eur. J. Pharmacol., 591, 88-95.
[Matsushita 2009] Matsushita, N.; Misu, Y.; Goshima, Y. In vivo antagonism of the behavioral responses to L-3-,4-dihydroxyphenylalanine by L-3-,4-dihydroxyphenylalanine cyclohexyl ester in conscious rats (2009), Eur. J. Pharmacol., 605, 109-113.
[Sideri 2008] Sideri, M.; Tsakas, S.; Markoutsa, E.; Lampropoulou, M.; Marmaras, V.J. Innate immunity in insects: surface-associated dopa decarboxylase-dependent pathways regulate phagocytosis, nodulation and melanization in medfly haemocytes (2008), Immunology, 123, 528-537.
[Traeger 2008] Traeger, C.; Vernby, A.; Kullman, A.; Ora, I.; Kogner, P.; Kagedal, B. mRNAs of tyrosine hydroxylase and dopa decarboxylase but not of GD2 synthase are specific for neuroblastoma minimal disease and predicts outcome for children with high-risk disease when measured at diagnosis (2008), Int. J. Cancer, 123, 2849-2855.
[Hofto 2008] Hofto, L.R.; Lee, C.E.; Cafiero, M. The importance of aromatic-type interactions in serotonin synthesis: Protein-ligand interactionsin tryptophan hydroxylase and aromatic amino acid decarboxylase (2008), J. Comput. Chem., 30, 1111-1115.
[Lopez-Contreras 2008] Lopez-Contreras, A.J.; Galindo, J.D.; Lopez-Garcia, C.; Castells, M.T.; Cremades, A.; Penafiel, R. Opposite sexual dimorphism of 3,4-dihydroxyphenylalanine decarboxylase in the kidney and small intestine of mice (2008), J. Endocrinol., 196, 615-624.
[Manegold 2009] Manegold, C.; Hoffmann, G.F.; Degen, I.; Ikonomidou, H.; Knust, A.; Laass, M.W.; Pritsch, M.; Wilichowski, E.; Hoerster, F. Aromatic L-amino acid decarboxylase deficiency: clinical features, drug therapy and follow-up (2009), J. Inherit. Metab. Dis., 32, 371-380.
[Moreira-Rodrigues 2009] Moreira-Rodrigues, M.; Sampaio-Maia, B.; Pestana, M. Renal dopaminergic system activity in rat remnant kidney up to twenty-six weeks after surgery (2009), Life Sci., 84, 409-414.
[Fujimori 2009] Fujimori, K.E. Characterization of the regulatory region of the dopa decarboxylase dene in Medaka: an in vivo green fluorescent protein reporter assay combined with a simple TA-cloning method (2009), Mol. Biotechnol., 41, 224-235.
[Menheniott 2008] Menheniott, T.R.; Woodfine, K.; Schulz, R.; Wood, A.J.; Monk, D.; Giraud, A.S.; Baldwin, H.S.; Moore, G.E.; Oakey, R.J. Genomic imprinting of Dopa decarboxylase in heart and reciprocal allelic expression with neighboring Grb10 (2008), Mol. Cell. Biol., 28, 386-396.
[Davis 2008] Davis, M.M.; Primrose, D.A.; Hodgetts, R.B. A member of the p38 mitogen-activated protein kinase family is responsible for transcriptional induction of Dopa decarboxylase in the epidermis of Drosophila melanogaster during the innate immune response (2008), Mol. Cell. Biol., 28, 4883-4895.
[Cunningham 2008] Cunningham, J.; Pivirotto, P.; Bringas, J.; Suzuki, B.; Vijay, S.; Sanftner, L.; Kitamura, M.; Chan, C.; Bankiewicz, K.S. Biodistribution of adeno-associated virus type-2 in nonhuman primates after convection-enhanced delivery to brain (2008), Mol. Ther., 16, 1267-1275.
[Buck 2008] Buck, K.; Ferger, B. Intrastriatal inhibition of aromatic amino acid decarboxylase prevents L-DOPA-induced dyskinesia: A bilateral reverse in vivo microdialysis study in 6-hydroxydopamine lesioned rats (2008), Neurobiol. Dis., 29, 210-220.
[Vassiliou 2008] Vassiliou, A.G.; Fragoulis, E.G.; Vassilacopoulou, D. Detection, purification and identification of an endogenous inhibitor of L-dopa decarboxylase activity from human placenta (2008), Neurochem. Res., 34, 1089-1100.
[Eberling 2008] Eberling, J.L.; Jagust, W.J.; Christine, C.W.; Starr, P.; Larson, P.; Bankiewicz, K.S.; Aminoff, M.J. Results from a phase I safety trial of hAADC gene therapy for Parkinson disease (2008), Neurology, 70, 1980-1983.
[Bertoldi 2009] Bertoldi, M.; Voltattorni, C.B. Multiple roles of the active site lysine of Dopa decarboxylase (2009), Arch. Biochem. Biophys., 488, 130-139.
[Ide 2010] Ide, S.; Sasaki, M.; Kato, M.; Shiihara, T.; Kinoshita, S.; Takahashi, J.Y.; Goto, Y. Abnormal glucose metabolism in aromatic L-amino acid decarboxylase deficiency (2010), Brain Dev., 32, 506-510.
[Blechingberg 2010] Blechingberg, J.; Holm, I.E.; Johansen, M.G.; B?rglum, A.D.; Nielsen, A.L. Aromatic L-amino acid decarboxylase expression profiling and isoform detection in the developing porcine brain (2010), Brain Res., 1308, 1-13.
[Gil 2010] Gil, S.; Park, C.; Lee, J.; Koh, H. The roles of striatal serotonin and L-amino-acid decarboxylase on L-DOPA-induced dyskinesia in a hemiparkinsonian rat model (2010), Cell. Mol. Neurobiol., 30, 817-825.
[Tayarani-Binazir 2010] Tayarani-Binazir, K.A.; Jackson, M.J.; Fisher, R.; Zoubiane, G.; Rose, S.; Jenner, P. The timing of administration, dose dependence and efficacy of dopa decarboxylase inhibitors on the reversal of motor disability produced by L-DOPA in the MPTP-treated common marmoset (2010), Eur. J. Pharmacol., 635, 109-116.
[Hiruma 2009] Hiruma, K.; Riddiford, L.M. The molecular mechanisms of cuticular melanization: the ecdysone cascade leading to dopa decarboxylase expression in Manduca sexta (2009), Insect Biochem. Mol. Biol., 39, 245-253.
[da Silva 2009] da Silva, R.T.; Hokoc, J.N.; de Mello, F.G.; Gardino, P.F. Differential immunodetection of L-DOPA decarboxylase and tyrosine hydroxylase in the vertebrate retina (2009), Int. J. Dev. Neurosci., 27, 469-476.
[Arakane 2009] Arakane, Y.; Lomakin, J.; Beeman, R.W.; Muthukrishnan, S.; Gehrke, S.H.; Kanost, M.R.; Kramer, K.J. Molecular and functional analyses of amino acid decarboxylases involved in cuticle tanning in Tribolium castaneum (2009), J. Biol. Chem., 284, 16584-16594.
[Kitahama 2009] Kitahama, K.; Ikemoto, K.; Jouvet, A.; Araneda, S.; Nagatsu, I.; Raynaud, B.; Nishimura, A.; Nishi, K.; Niwa, S. Aromatic L-amino acid decarboxylase-immunoreactive structures in human midbrain, pons, and medulla (2009), J. Chem. Neuroanat., 38, 130-140.
[Allen 2010] Allen, G.F.; Neergheen, V.; Oppenheim, M.; Fitzgerald, J.C.; Footitt, E.; Hyland, K.; Clayton, P.T.; Land, J.M.; Heales, S.J. Pyridoxal 5’-phosphate deficiency causes a loss of aromatic L-amino acid decarboxylase in patients and human neuroblastoma cells, implications for aromatic L-amino acid decarboxylase and vitamin B(6) deficiency states (2010), J. Neurochem., 114, 87-96.
[Kokkinou 2009] Kokkinou, I.; Fragoulis, E.G.; Vassilacopoulou, D. The U937 macrophage cell line expresses enzymatically active L-Dopa decarboxylase (2009), J. Neuroimmunol., 216, 51-58.
[Allen 2009] Allen, G.F.; Land, J.M.; Heales, S.J. A new perspective on the treatment of aromatic L-amino acid decarboxylase deficiency (2009), Mol. Genet. Metab., 97, 6-14.
[Giegling 2009] Giegling, I.; Moreno-De-Luca, D.; Calati, R.; Hartmann, A.M.; Moeller, H.J.; De Ronchi, D.; Rujescu, D.; Serretti, A. Tyrosine hydroxylase and DOPA decarboxylase gene variants in personality traits (2009), Neuropsychobiology, 59, 23-27.
[Kontos 2010] Kontos, C.K.; Papadopoulos, I.N.; Fragoulis, E.G.; Scorilas, A. Quantitative expression analysis and prognostic significance of L-DOPA decarboxylase in colorectal adenocarcinoma (2010), Br. J. Cancer, 102, 1384-1390.
[Lin 2011] Lin, Y.L.; Gao, J. Kinetic isotope effects of L-Dopa decarboxylase (2011), J. Am. Chem. Soc., 133, 4398-4403.
[Duchemin 2010] Duchemin, A.M.; Neff, N.H.; Hadjiconstantinou, M. Aromatic L-amino acid decarboxylase phosphorylation and activation by PKGIalpha in vitro (2010), J. Neurochem., 114, 542-552.
[Chalatsa 2011a] Chalatsa, I.; Nikolouzou, E.; Fragoulis, E.G.; Vassilacopoulou, D. L-Dopa decarboxylase expression profile in human cancer cells (2011), Mol. Biol. Rep., 38, 1005-1011.
[Pan 2012] Pan, Q.H.; Chen, F.; Zhu, B.Q.; Ma, L.Y.; Li, L.; Li, J.M. Molecular cloning and expression of gene encoding aromatic amino acid decarboxylase in Vidal blanc grape berries (2012), Mol. Biol. Rep., 39, 4319-4325.
[Chalatsa 2011b] Chalatsa, I.; Fragoulis, E.G.; Vassilacopoulou, D. Release of membrane-associated L-dopa decarboxylase from human cells (2011), Neurochem. Res., 36, 1426-1434.
[Ishihara 2011] Ishihara, A.; Nakao, T.; Mashimo, Y.; Murai, M.; Ichimaru, N.; Tanaka, C.; Nakajima, H.; Wakasa, K.; Miyagawa, H. Probing the role of tryptophan-derived secondary metabolism in defense responses against Bipolaris oryzae infection in rice leaves by a suicide substrate of tryptophan decarboxylase (2011), Phytochemistry, 72, 7-13.
[Zhou 2011] Zhou, Z.; Yang, J.; Wang, L.; Zhang, H.; Gao, Y.; Shi, X.; Wang, M.; Kong, P.; Qiu, L.; Song, L. A Dopa decarboxylase modulating the immune response of scallop Chlamys farreri (2011), PLoS ONE, 6, e18596.
[Ren 2014] Ren, J.; Zhang, Y.; Jin, H.; Yu, J.; Zhou, Y.; Wu, F.; Zhang, W. Novel inhibitors of human DOPA decarboxylase extracted from Euonymus glabra Roxb. (2014), ACS Chem. Biol., 9, 897-903.
[Montioli 2013] Montioli, R.; Cellini, B.; Dindo, M.; Oppici, E.; Voltattorni, C. Interaction of human Dopa decarboxylase with L-dopa: Spectroscopic and kinetic studies as a function of pH (2013), BioMed Res. Int., 2013, 161456.
[Zhou 2012] Zhou, Z.; Wang, L.; Shi, X.; Yue, F.; Wang, M.; Zhang, H.; Song, L. The expression of dopa decarboxylase and dopamine beta hydroxylase and their responding to bacterial challenge during the ontogenesis of scallop Chlamys farreri (2012), Fish Shellfish Immunol., 33, 67-74.
[Wang 2013] Wang, M.X.; Cai, Z.Z.; Lu, Y.; Xin, H.H.; Chen, R.T.; Liang, S.; Singh, C.O.; Kim, J.N.; Niu, Y.S.; Miao, Y.G. Expression and functions of dopa decarboxylase in the silkworm, Bombyx mori was regulated by molting hormone (2013), Mol. Biol. Rep., 40, 4115-4122.
[Hoefig 2012] Hoefig, C.S.; Renko, K.; Piehl, S.; Scanlan, T.S.; Bertoldi, M.; Opladen, T.; Hoffmann, G.F.; Klein, J.; Blankenstein, O.; Schweizer, U.; Koehrle, J. Does the aromatic L-amino acid decarboxylase contribute to thyronamine biosynthesis? (2012), Mol. Cell. Endocrinol., 349, 195-201.
[Daidone 2012] Daidone, F.; Montioli, R.; Paiardini, A.; Cellini, B.; Macchiarulo, A.; Giardina, G.; Bossa, F.; Borri Voltattorni, C. Identification by virtual screening and in vitro testing of human DOPA decarboxylase inhibitors (2012), PLoS ONE, 7, e31610.
[Giardina 2011] Giardina, G.; Montioli, R.; Gianni, S.; Cellini, B.; Paiardini, A.; Voltattorni, C.B.; Cutruzzola, F. Open conformation of human DOPA decarboxylase reveals the mechanism of PLP addition to Group II decarboxylases (2011), Proc. Natl. Acad. Sci. USA, 108, 20514-20519.
[Nakazawa 1981b] Nakazawa, H.; Kumagai, H.; Yamada, H. Aromatic L-amino acid decarboxylase from Micrococcus percitreus purification, crystallization and properties (1981), Agric. Biol. Chem., 45, 2543-2552 .
[Nakazawa 1985] Nakazawa, H. Decarboxylation reaction of alpha-methyl amino acid catalyzed by aromatic L-amino acid decarboxylase from Micrococcus percitreus (1985), Agric. Biol. Chem., 49, 159-165 .
[Nakazawa 1987b] Nakazawa, H. Inhibition of aromatic L-amino acid decarboxylase from Micrococcus percitreus by substrate analogs (1987), Agric. Biol. Chem., 51, 2531-2537 .
[Sangwan 1998] Sangwan, R.S.; Mishra, S.; Kumar, S. Direct fluorometry of phase-extracted tryptamine-based fast quantitative assay of L-tryptophan decarboxylase from Catharanthus roseus leaf (1998), Anal. Biochem., 255, 39-46 .
[Nakazawa 1974b] Nakazawa, H.; Kumagai, H.; Yamada, H. Constitutive aromatic L-amino acid decarboxylase from Micrococcus percitreus (1974), Biochem. Biophys. Res. Commun., 61, 75-82 .
[Barboni 1981] Barboni, E.; Borri Voltattorni, C.; DErme, M.; Fiori, A.; Minelli, A.; Rosei, M.; Turano, C. An abnormal reaction occurring in the presence of L-aromatic aminoacid decarboxylase (1981), Biochem. Biophys. Res. Commun., 99, 576-583 .
[Chaudhuri 1988] Chaudhuri, J.; Martin, R.; Donahue, M. Tryptophan hydroxylase and aromatic l-amino acid decarboxylase activities in the tissues of adult Ascaris suum (1988), Int. J. Parasitol., 18, 341-346 .
[Bertoldi 2014] Bertoldi, M. Mammalian dopa decarboxylase structure, catalytic activity and inhibition (2014), Arch. Biochem. Biophys., 546, 1-7 .
[Ren 2017] Ren, L.Q.; Chen, M.; Hultborn, H.; Guo, S.; Zhang, Y.; Zhang, M. Heterogenic distribution of aromatic L-amino acid decarboxylase neurons in the rat spinal cord (2017), Front. Integr. Neurosci., 11, 31 .
[Portaro 2018] Portaro, S.; Gugliandolo, A.; Scionti, D.; Cammaroto, S.; Morabito, R.; Leonardi, S.; Fraggetta, F.; Bramanti, P.; Mazzon, E. When dysphoria is not a primary mental state a case report of the role of the aromatic L-aminoacid decarboxylase (2018), Medicine (Baltimore), 97, e10953 .
[Sanchez-Jimenez 2016] Sanchez-Jimenez, F.; Pino-Angeles, A.; Rodriguez-Lopez, R.; Morales, M.; Urdiales, J.L. Structural and functional analogies and differences between histidine decarboxylase and aromatic l-amino acid decarboxylase molecular networks biomedical implications (2016), Pharmacol. Res., 114, 90-102 .